Acetone
Mus musculus, Comparative Toxicogenomics Database, MeSH D000096

Acetone results in increased expression of mRNA:
- Cyp2e1 (PMID 22499231)
- Nqo1 (PMID 9496914)

Acetone results in increased expression of protein:
- Cyp2e1 (PMID 18990727)

Interactions in context:
- [ADH1 protein results in increased oxidation of allyl alcohol] which results in increased abundance of Acetone (PMID 11981770)
- [Acetone results in increased activity of CYP2E1 protein] which results in increased oxidation of Benzene (PMID 8560479)
- Acetone results in increased expression of and results in increased activity of CYP2E1 protein (PMID 8013281)
- [Acetone results in increased expression of CYP2E1 protein] which results in increased susceptibility to allyl cyanide (PMID 18990727)
- TRPM8 protein results in increased susceptibility to Acetone (PMID 17481392)

Effects on cell and tissue processes:
- 3,4-Dichloro-N-methyl-N-(2-(1-pyrrolidinyl)-cyclohexyl)-benzeneacetamide, (trans)-Isomer inhibits the reaction [[Acetone co-treated with Ether co-treated with Water] results in increased chemosensory behavior], in Skin (PMID 29669290)
- [Acetone co-treated with Ether co-treated with Water] results in increased chemosensory behavior, in Skin (PMID 29669290)
- Tetradecanoylphorbol Acetate inhibits the reaction [[Acetone co-treated with Ether co-treated with Water] results in increased chemosensory behavior], in Skin (PMID 29669290)
- Acetone results in increased NADPH oxidation, in Microsomes, Liver (PMID 22499231)
- [Acetone results in increased NADPH oxidation] which results in increased hydroxylation of aniline, in Microsomes, Liver (PMID 22499231)
- [sodium arsenite affects propionate metabolic process] which results in decreased abundance of Acetone, in Serum (PMID 25367288)
- [cyanoginosin LR affects regulation of lipid metabolic process] which results in decreased abundance of Acetone, in Serum (PMID 26984711)
